RHEA:39539: (2E,19Z,22Z,25Z,28Z,31Z)-tetratriacontahexaenoyl-CoA + NADPH + H(+) = (19Z,22Z,25Z,28Z,31Z)-tetratriacontapentaenoyl-CoA + NADP(+)

Left side:
- (2E,19Z,22Z,25Z,28Z,31Z)-tetratriacontahexaenoyl-CoA [(2E,19Z,22Z,25Z,28Z,31Z)-tetratriacontahexaenoyl-CoA(4−)]: CHEBI:76476; formula C55H86N7O17P3S, charge -4; SMILES CC/C=C\C/C=C\C/C=C\C/C=C\C/C=C\CCCCCCCCCCCCCCC/C=C/C(=O)SCCNC(=O)CCNC(=O)[C@H](O)C(C)(C)COP(=O)([O-])OP(=O)([O-])OC[C@H]1O[C@@H](n2cnc3c(N)ncnc32)[C@H](O)[C@@H]1OP(=O)([O-])[O-]
- NADPH [NADPH(4−)]: CHEBI:57783; formula C21H26N7O17P3, charge -4; SMILES NC(=O)C1=CN([C@@H]2O[C@H](COP(=O)([O-])OP(=O)([O-])OC[C@H]3O[C@@H](n4cnc5c(N)ncnc54)[C@H](OP(=O)([O-])[O-])[C@@H]3O)[C@@H](O)[C@H]2O)C=CC1
- H(+) [hydron]: CHEBI:15378; formula H, charge 1; SMILES [H+]
Right side:
- (19Z,22Z,25Z,28Z,31Z)-tetratriacontapentaenoyl-CoA [(19Z,22Z,25Z,28Z,31Z)-tetratriacontapentaenoyl-CoA(4−)]: CHEBI:74260; formula C55H88N7O17P3S, charge -4; SMILES CC/C=C\C/C=C\C/C=C\C/C=C\C/C=C\CCCCCCCCCCCCCCCCCC(=O)SCCNC(=O)CCNC(=O)[C@H](O)C(C)(C)COP(=O)([O-])OP(=O)([O-])OC[C@H]1O[C@@H](n2cnc3c(N)ncnc32)[C@H](O)[C@@H]1OP(=O)([O-])[O-]
- NADP(+) [NADP(3−)]: CHEBI:58349; formula C21H25N7O17P3, charge -3; SMILES NC(=O)c1ccc[n+]([C@@H]2O[C@H](COP(=O)([O-])OP(=O)([O-])OC[C@H]3O[C@@H](n4cnc5c(N)ncnc54)[C@H](OP(=O)([O-])[O-])[C@@H]3O)[C@@H](O)[C@H]2O)c1
Reaction SMILES (left to right): CC/C=C\C/C=C\C/C=C\C/C=C\C/C=C\CCCCCCCCCCCCCCC/C=C/C(=O)SCCNC(=O)CCNC(=O)[C@H](O)C(C)(C)COP(=O)([O-])OP(=O)([O-])OC[C@H]1O[C@@H](N2C=NC3=C2N=CN=C3N)[C@H](O)[C@@H]1OP(=O)([O-])[O-].NC(=O)C1=CN([C@@H]2O[C@H](COP(=O)([O-])OP(=O)([O-])OC[C@H]3O[C@@H](N4C=NC5=C4N=CN=C5N)[C@H](OP(=O)([O-])[O-])[C@@H]3O)[C@@H](O)[C@H]2O)C=CC1.[H+]>>CC/C=C\C/C=C\C/C=C\C/C=C\C/C=C\CCCCCCCCCCCCCCCCCC(=O)SCCNC(=O)CCNC(=O)[C@H](O)C(C)(C)COP(=O)([O-])OP(=O)([O-])OC[C@H]1O[C@@H](N2C=NC3=C2N=CN=C3N)[C@H](O)[C@@H]1OP(=O)([O-])[O-].NC(=O)C1=CC=C[N+]([C@@H]2O[C@H](COP(=O)([O-])OP(=O)([O-])OC[C@H]3O[C@@H](N4C=NC5=C4N=CN=C5N)[C@H](OP(=O)([O-])[O-])[C@@H]3O)[C@@H](O)[C@H]2O)=C1
Status: approved, chemically balanced.
Gene Ontology function: GO:0019166 trans-2-enoyl-CoA reductase (NADPH) activity
Specific form of: a very-long-chain 2,3-saturated fatty acyl-CoA + NADP(+) = a very-long-chain (2E)-enoyl-CoA + NADPH + H(+) (RHEA:14473)

Literature: PMID:12482854
